Candidate Homo sapiens genes, from OCR of the figure and alias matching: BAS, CYP8B1, SPHK2, CXCL2, CXCR2, NLRP3, LOX, FGF19, MYD88, TLR4, IL18
Candidate Mus musculus genes, from OCR of the figure and alias matching: Bas, Cyp8b1, Sphk2, Cxcl2, Cxcr2, Nlrp3, Lox, Ps, Myd88, Tlr4, Il18

Caption: Role of bile acids in the progression of liver fibrosis. As important signaling molecules, bile acids can participate in liver fibrosis progression by binding to receptors in hepatocytes, macrophages, ileal enterocytes, and hepatic stellate cells. In the liver, bile acids bind to FXR and downregulate CYP7A1, CYP8B1, NTCP, and ASBP, and upregulate BSEP and OSTα/β via the FXR-SHP signaling pathway to the end of attenuating bile acid synthesis and promoting their excretion, thereby preventing and attenuating liver fibrosis caused by bile acid accumulation. In the ileum, bile acids bind to FXR to downregulate CYP7A1, CYP7B1, and CYP8B1 via the FXR-FGF19/15 signaling pathway; VDR and PXR also play a role in regulating FGF19/15expression. After bile acids bind to the membrane receptor, TGR5, in addition to coordinating the effect of FXR, they can also activate the p38 MAPK and ERK1/2 pathways and inhibit the NF-κB pro-inflammatory signaling pathway to exert an antifibrotic effect. In contrast, bile acid binding to S1PR2 and EGFR can promote the occurrence of liver fibrosis via the ERK1/2 signaling pathway. Additionally, bile acids can directly damage the plasma membrane to activate the p38 MAPK, NF-κB, and PLA2 signaling pathways, resulting in an increase in reactive oxygen species levels in hepatocytes and the promotion of liver fibrosis. FXR, farnesoid X receptor; VDR, vitamin D receptor; SHP, small heterodimer partner; CYP7A1, cholesterol 7α-hydroxylase; CYP8B1, 12α-hydroxylase; NTCP, Na+/taurocholate cotransporting polypeptide; ABSP, apical sodium-dependent bile acid transporter protein; BSEP, bile salt export pump; OSTα/β, organic solute transporter α/β; CYP7B1, oxysterol 7α-hydroxylase; FGF19/15, fibroblast growth factor 19/15; PXR, pregnane X receptor; TGR5, G protein-coupled receptor 5; ERK, extracellular signal-regulated kinase; PLA2, phospholipase A2; S1PR2, sphingosine 1-phosphate receptor 2; MAPK, mitogen-activated protein kinase; NF-κB, nuclear factor kappa B; EGFR, epidermal growth factor receptor.
Paper: The gut microbiota–bile acid axis: A potential therapeutic target for liver fibrosis. Yu-Lin Zhang, et al. Front Cell Infect Microbiol. 2022;12:945368. PMC9519863, F2
Pathway figure: Gut microbiota–bile acid axis: A potential therapeutic target for liver fibrosis
